Organism: Homo sapiens

Regulation collected from pathway and interaction resources:
1. Signalling regulators without a cited paper, each activates [this gene product]: AAAS, NUP153, NUP155, NUP188, NUP205, NUP210, NUP214, NUP35, NUP42, NUP43, NUP50, NUP85, NUP88, NUP93, NUP98, POM121, RAE1, RANBP2, SEH1L, SRSF2, TPR, U2AF1, U2AF2 [Wang]
2. Binding partners, no direction known: CD2BP2 [HINT, SPIKE; PMID 17353931, 33961781, 17145710]; CEP126 [HPRD, SPIKE; PMID 16169070, 17145710]; CLNS1A [HINT, HuRI, IntAct; PMID 18984161, 33961781, 25416956, 32296183]; COPS6 [HPRD, SPIKE; PMID 16169070]; CRMP1 [HPRD, SPIKE; PMID 16169070]; DDIT4L [HPRD, HuRI, IntAct, SPIKE; PMID 16189514, 25416956, 32296183, 32814053]; DDX20 [HINT, HPRD, SPIKE; PMID 10601333, 33961781, 16189514]; ERG28 [HPRD, SPIKE; PMID 16169070]; FHL3 [HuRI, IntAct; PMID 25416956, 32296183]; GDF9 [HPRD, SPIKE; PMID 16169070]; GEMIN2 [HINT, Lit-BM-17; PMID 18984161, 21816274, 33961781]; GEMIN6 [DIP, HINT, HPRD; PMID 15939020, 33961781]; SMN1 [HINT, HPRD, IntAct, SPIKE; PMID 10556282, 19928837, 21816274, 33961781, 9323129]; SNRNP70 [HINT, Wang; PMID 25555158, 26828962, 30975767, 33446560, 33961781, 38196034, 38778104]; SNRPB [HINT, Wang; PMID 19325628, 25555158, 30975767, 33961781, 38778104]; SNRPB2 [HINT, Wang; PMID 28502770, 29301961, 33961781, 35705093]; SNRPC [HINT, Wang; PMID 25555158, 30975767, 33961781, 38196034]; SNRPD2 [HINT, Wang; PMID 23333303, 33961781]; SNRPD3 [HINT, HPRD, SPIKE, Wang; PMID 19325628, 21113136, 21516107, 25555158, 26912367, 28076346, 28502770, 28781166, 29301961, 29360106, 29361316, 30315277, 30705154, 30728453, 30975767, 32029631, 32494006, 33007253, 33243851, 33446560, 33509932, 33961781, 35705093, 36797247, 36867703, 37165190, 38196034, 38467876, 38467877, 38484052, 38658629, 38778104, 9417867]; SNRPE [HINT, HPRD, HuRI, IntAct, Lit-BM-17, SPIKE, Wang; PMID 11226169, 18984161, 19325628, 21113136, 21516107, 21816274, 23333303, 25555158, 26912367, 28076346, 28502770, 28781166, 29301961, 29360106, 29361316, 30315277, 30705154, 30728453, 30975767, 31799625, 32029631, 32494006, 33007253, 33243851, 33446560, 33509932, 33961781, 35705093, 36797247, 36867703, 37165190, 38196034, 38467876, 38467877, 38484052, 38658629, 38778104, 9417867, 30021884, 32296183, 16189514]; SNRPF [HINT, HPRD, Wang; PMID 21516107, 33961781, 9417867]; TACC1 [HINT, HPRD, IntAct, Lit-BM-17, SPIKE; PMID 12165861, 14603251, 17145710]; TLE1 [HPRD, SPIKE; PMID 16169070]

Intercellular roles and location: intracellular

Target: SNRPG
Identifier: P62308
Protein name: Small nuclear ribonucleoprotein G